One subsystem of OptFlux repository model iCY1106, a genome-scale metabolic model of an organism that the file does not name: 28 reactions and 28 genes.

1. branched-chain-amino-acid transaminase, EC 2.6.1.42
   l-glutamate + 4-methyl-2-oxopentanoate <=> 2-oxoglutarate + l-leucine  (cytoplasm)
   Genes: MA-184-571

2. branched-chain-amino-acid transaminase, EC 2.6.1.42
   l-glutamate + (s)-3-nethyl-2-oxopentanoate => 2-oxoglutarate + l-isoleucine  (cytoplasm)
   Genes: MA-184-571

3. branched-chain-amino-acid transaminase, EC 2.6.1.42
   l-glutamate + (r)-2-oxoisovalerate => 2-oxoglutarate + l-valine  (cytoplasm)
   Genes: MA-184-571

4. 2-oxoisovalerate dehydrogenase complex, EC 1.2.4.4, 1.8.1.4, 2.3.1.168
   CoA + nad+ + 4-methyl-2-oxopentanoate => NADH + CO2 + 3-isovaleryl-coa  (mitochondrion)
   Genes: (MA-153-44 and MA-055-169 and MA-173-20) or (MA-268-72 and MA-055-169 and MA-173-20)

5. Isovaleryl-CoA dehydrogenase, EC 1.3.8.4
   FAD + 3-isovaleryl-coa => FADH2 + 3-nethylcrotonyl-coa  (mitochondrion)
   Genes: MA-153-563

6. Methylcrotonoyl-CoA carboxylase, EC 6.4.1.4
   adenosine 5'-triphosphate + hydrogencarbonate + 3-nethylcrotonyl-coa <=> orthophosphate + adenosine 5'-diphosphate + trans-3-methylglutaconyl-coa  (mitochondrion)
   Genes: MA-173-158

7. methylglutaconyl-CoA hydratase, EC 4.2.1.18
   H2O + trans-3-methylglutaconyl-coa <=> (s)-3-hydroxy-3-methylglutaryl-coa  (mitochondrion)
   Genes: MA-112-160

8. 2-oxoisovalerate dehydrogenase complex, EC 1.2.4.4, 1.8.1.4, 2.3.1.168
   CoA + nad+ + (s)-3-nethyl-2-oxopentanoate => NADH + CO2 + 2-methylbutanoyl-CoA  (mitochondrion)
   Genes: (MA-153-44 and MA-055-169 and MA-173-20) or (MA-268-72 and MA-055-169 and MA-173-20)

9. Acyl-CoA dehydrogenase, EC 1.3.99.12
   FAD + 2-methylbutanoyl-CoA => FADH2 + 2-methylcrotonoyl-coa  (mitochondrion)
   Genes: MA-055-33

10. Enoyl-CoA hydratase, EC 4.2.1.17
   H2O + 2-methylcrotonoyl-coa => (2S,3S)-3-Hydroxy-2-methylbutanoyl-CoA  (mitochondrion)
   Genes: MA-326-201

11. Enoyl-CoA hydratase, EC 4.2.1.17
   H2O + nethacrylyl-coa <=> (S)-3-hydroxy-isobutanoyl-CoA  (cytoplasm)
   Genes: MA-139-12

12. Enoyl-CoA hydratase, EC 4.2.1.17
   H2O + 2-methylcrotonoyl-coa <=> (2S,3S)-3-Hydroxy-2-methylbutanoyl-CoA  (cytoplasm)
   Genes: MA-139-12

13. 3-hydroxyacyl-CoA dehydrogenase, EC 1.1.1.35
   nad+ + (2S,3S)-3-Hydroxy-2-methylbutanoyl-CoA <=> H+ + NADH + 2-Methylacetoacetyl-CoA  (cytoplasm)
   Genes: MA-323-185

14. acetyl-CoA acyltransferase, EC 2.3.1.16
   CoA + 2-Methylacetoacetyl-CoA => acetyl coenzyme a + propionyl-coa  (cytoplasm)
   Genes: (MA-189-293) or (MA-072-257)

15. 3-hydroxyisobutyrate dehydrogenase, EC 1.1.1.31
   nad+ + 3-Hydroxyisobutyrate <=> H+ + NADH + (S)-Methylmalonate semialdehyde  (cytoplasm)
   Genes: (MA-268-49) or (MA-184-437) or (MA-067-328)

16. aldehyde dehydrogenase, EC 1.2.1.3
   H2O + nad+ + (S)-Methylmalonate semialdehyde => 2 H+ + NADH + Methylmalonate  (cytoplasm)
   Genes: (MA-073-414) or (MA-115-3) or (MA-090-227) or (MA-173-218)

17. 3-hydroxyisobutyrate dehydrogenase, EC 1.1.1.31
   nad+ + 3-Hydroxyisobutyrate <=> NADH + H+ + (S)-Methylmalonate semialdehyde  (mitochondrion)
   Genes: (MA-184-437) or (MA-067-328)

18. aldehyde dehydrogenase, EC 1.2.1.3
   nad+ + H2O + (S)-Methylmalonate semialdehyde => NADH + 2 H+ + Methylmalonate  (mitochondrion)
   Genes: (MA-173-218) or (MA-184-103)

19. 4-aminobutyrate aminotransferase, EC 2.6.1.22
   (S)-Methylmalonate semialdehyde + l-glutamate <=> 2-oxoglutarate + L-3-Amino-isobutanoate  (mitochondrion)
   Genes: MA-334-90

20. branched-chain-amino-acid transaminase, EC 2.6.1.42
   l-glutamate + 4-methyl-2-oxopentanoate <=> 2-oxoglutarate + l-leucine  (mitochondrion)
   Genes: MA-173-159

21. branched-chain-amino-acid transaminase, EC 2.6.1.42
   2-oxoglutarate + l-valine <=> l-glutamate + (r)-2-oxoisovalerate  (mitochondrion)
   Genes: MA-173-159

22. branched-chain-amino-acid transaminase, EC 2.6.1.42
   l-glutamate + (s)-3-nethyl-2-oxopentanoate => 2-oxoglutarate + l-isoleucine  (mitochondrion)
   Genes: MA-173-159

23. 2-oxoisovalerate dehydrogenase complex, EC 1.2.4.4, 1.8.1.4, 2.3.1.168
   CoA + nad+ + (r)-2-oxoisovalerate => NADH + CO2 + isobutyryl-coa  (mitochondrion)
   Genes: (MA-153-44 and MA-055-169 and MA-173-20) or (MA-268-72 and MA-055-169 and MA-173-20)

24. Acyl-CoA dehydrogenase, EC 1.3.99.12, 1.3.99.-
   FAD + isobutyryl-coa <=> FADH2 + nethacrylyl-coa  (mitochondrion)
   Genes: (MA-055-33) or (MA-210-98)

25. Enoyl-CoA hydratase, EC 4.2.1.17
   H2O + nethacrylyl-coa <=> (S)-3-hydroxy-isobutanoyl-CoA  (mitochondrion)
   Genes: MA-326-201

26. malonate-semialdehyde dehydrogenase, EC 1.2.1.18
   CoA + nad+ + 3-oxopropanoate;nalonate semialdehyde => acetyl coenzyme a + NADH + CO2  (mitochondrion)
   Genes: MA-153-351 Closed in the default model.

27. malonate-semialdehyde dehydrogenase, EC 1.2.1.18
   CoA + NADP+ + 3-oxopropanoate;nalonate semialdehyde <=> NADPH + H+ + malonyl-coa  (mitochondrion)
   Genes: MA-153-351

28. Methylcrotonoyl-CoA carboxylase, EC 6.4.1.4
   adenosine 5'-triphosphate + hydrogencarbonate + 3-nethylcrotonyl-coa => adenosine 5'-diphosphate + orthophosphate + trans-3-methylglutaconyl-coa  (cytoplasm)
   Genes: (MA-101-475) or (MA-073-147) or (MA-173-158)

Subsystem: Amino Acid Metabolism:Valine, leucine and isoleucine degradation